Schema of the present study
Systematic Identification of Characteristic Genes of Ovarian Clear Cell Carcinoma Compared with High-Grade Serous Carcinoma Based on RNA-Sequencing. Saya Nagasawa, et al. Int J Mol Sci. 2019 Sep;20(18):4330. PMC6770582, F6

Schema of the present study. PCA based on mRNA levels analyzed by RNA sequencing was conducted in CCC and HGSC groups. The top three most highly expressed genes were chosen from the genes contributing to the first principal component of PCA in CCC and HGSC. Knockdown experiments for the selected genes showed that CPNE8 and BHLHE41 promoted the proliferation of CCC- and HGSC-derived cells, respectively. Functional enrichment and pathway analyses also showed that these two genes were related to cancer cell growth signaling.

Automatic matches of the figure's words to Homo sapiens gene names (unchecked): BHLHE41, RXFP1, FUT4, NOL4L, CPNE8, PRSS1
